Type: chemical
Organism: Homo sapiens

Targets:
[this chemical] down-regulates the activity of ALK by chemical inhibition. PMID 22037378
[this chemical] down-regulates IGF1R by chemical inhibition. Other
[this chemical] down-regulates the activity of IGF1R by chemical inhibition. PMID 22037378
[this chemical] down-regulates INSR by chemical inhibition. Other

Regulator: 2-[[2-[[1-[2-(dimethylamino)-1-oxoethyl]-5-methoxy-2,3-dihydroindol-6-yl]amino]-7H-pyrrolo[2,3-d]pyrimidin-4-yl]amino]-6-fluoro-N-methylbenzamide
Identifier: CHEBI:93768